Possible Homo sapiens genes, matched automatically to the figure's text: MSC, MST1, LATS1, LATS2, CTNNB1, XBP1, NLRP3

Caption: IR stress increases MSC-mediated PGE2 section, which in turn activates macrophage Akt and phosphorylates β-catenin at Ser552 leading to translocation of β-catenin into nucleus. Notably, MSCs regulate macrophage Hippo-YAP pathway by depressing MST½ and LATS1 phosphorylation, and increasing YAP translocation from cytoplasm to nucleus where YAP co-localizes and interacts with nuclear β-catenin, which in turn regulates their target gene XBP1 leading to reduced NLRP3/caspase-1 activity and IL-1β release, and augmented M2 macrophage phenotype in IR-triggered liver inflammation.
Paper: HIPPO SIGNALING CONTROLS NLRP3 ACTIVATION AND GOVERNS IMMUNOREGULATION OF MESENCHYMAL STEM CELLS IN MOUSE LIVER INJURY. Changyong Li, et al. Hepatology. ;70(5):1714-1731. PMC6819196, F8
Pathway figure: HIPPO SIGNALING CONTROLS NLRP3 ACTIVATION AND GOVERNS IMMUNOREGULATION OF MESENCHYMAL STEM CELLS IN MOUSE LIVER INJURY
